Reaction: Heptosyl 1 3 ethanolaminephosphate 2 phospho 4 heptosyl 1 5 kdo2 lipidA (MNXM1093157) + ATP (MNXM3) = Phospho 6 heptosyl 1 3 ethanolaminephosphate 2 phospho 4 heptosyl 1 5 kdo2 lipidA (MNXM1093972) + ADP (MNXM40333)
Not balanced or not checked.
Compounds:
- Heptosyl 1 3 ethanolaminephosphate 2 phospho 4 heptosyl 1 5 kdo2 lipidA (MNXM1093157; biggM:hethapphlipa)
- ATP (MNXM3; chebi:30616), C10H12N5O13P3, charge -4, SMILES NC1=NC=NC2=C1N=CN2[C@@H]1O[C@H](COP(=O)([O-])OP(=O)([O-])OP(=O)([O-])[O-])[C@@H](O)[C@H]1O
- Phospho 6 heptosyl 1 3 ethanolaminephosphate 2 phospho 4 heptosyl 1 5 kdo2 lipidA (MNXM1093972; biggM:phethapphlipa)
- ADP (MNXM40333; chebi:456216), C10H12N5O10P2, charge -3, SMILES NC1=NC=NC2=C1N=CN2[C@@H]1O[C@H](COP(=O)([O-])OP(=O)([O-])[O-])[C@@H](O)[C@H]1O

The same reaction in each source database:
- BiGG: ADP C10H12N5O10P2 + H+ + Phospho    6  heptosyl  1 3  ethanolaminephosphate    2  phospho   4  heptosyl  1 5  kdo2 lipidA = ATP C10H12N5O13P3 + Heptosyl  1 3  ethanolaminephosphate    2  phospho   4  heptosyl  1 5  kdo2 lipidA

Names: LPS heptose kinase III Pputida LPS core synthesis

Source identifiers: BiGG HEPK3_kt
MetaNetX MNXR158136
